Causal activity model. Organism: Homo sapiens, Human alphaherpesvirus 1 strain 17.

1. protein sequestering activity, enabled by RIR1 [PMID 25674983]
   input: RIPK3 [PMID 25674983]
   part of: symbiont-mediated suppression of host programmed cell death [PMID 25674983]
   directly negatively regulates (-) step 4 (RIPK3 protein serine/threonine kinase activity) [PMID 25674983]
2. protein sequestering activity, enabled by RIR1 [PMID 25674983]
   input: RIPK1 [PMID 25674983]
   part of: symbiont-mediated suppression of host programmed cell death [PMID 25674983]
   directly negatively regulates (-) step 3 (RIPK1 protein serine/threonine kinase activity) [PMID 25674983]
3. protein serine/threonine kinase activity, enabled by RIPK1 [PMID 22817896]
   input: RIPK3 [PMID 22817896]
   occurs in: cytoplasm [GO_REF:0000024]
   part of: necroptotic signaling pathway [PMID 22817896]
   directly positively regulates (+) step 4 (RIPK3 protein serine/threonine kinase activity) [PMID 22817896]
4. protein serine/threonine kinase activity, enabled by RIPK3 [PMID 37884510]
   input: MLKL [PMID 37884510]
   occurs in: cytosol [PMID 22265413]
   part of: necroptotic signaling pathway [PMID 37884510]
   directly positively regulates (+) step 5 (MLKL wide pore channel activity) [PMID 37884510]
5. wide pore channel activity, enabled by MLKL [PMID 24703947]
   occurs in: plasma membrane [PMID 24703947]
   part of: execution phase of necroptosis [PMID 24703947]

Gene products: MLKL, RIPK1, RIPK3, RIR1

Model: Herpes simplex virus 1 protein RIR1/ICP6 inhibits RIPK1 and RIPK3, preventing host necroptosis (herpes simplex virus 1 and Human).